Ortholog: colibactin biosynthesis 3-hydroxyacyl-CoA dehydrogenase
KEGG ortholog K26567
Symbol: clbD

Reactions catalysed:
L-Serine <=> Aminomalonyl-[acp] (R13249)

Pathways:
Nonribosomal peptide structures (map01054)
